Drug: Azaperone (USP/INN)
KEGG drug D02620
Also called: Stresnil (TN)

[Properties]
* Formula: C19H22FN3O
* Exact mass: 327.1747
* Mol weight: 327.40

[Efficacy]
* Antipsychotic

[Class]
* Neuropsychiatric agent
* DG03200  Antipsychotic agent
* DG01940  Butyrophenone derivative

[Classification]
* Drug groups > Neuropsychiatric agent > DG03200  Antipsychotic agent > DG01940  Butyrophenone derivative

[Comment]
* Butyrophenone derivative

[Cross-references]
* CAS: 1649-18-9
* PubChem: 17396790
* LigandBox: D02620
* NIKKAJI: J7.544B
